Candidate Homo sapiens genes, from OCR of the figure and alias matching: OVOS2P, MME, GHR, ARHGAP32, ARHGAP24, BTRC, EIF4G3, FER, NKX2-3, TRIM69, POLR2F, TERF1, PRDM5

Caption: Top deregulated networks in NL-20 cells: Hematological system development and function, immunological disease, lymphoid tissue structure and development network induced by Caki-2 cells defined by Ingenuity Pathway Analysis.
Paper: Effects of cell-cell crosstalk on gene expression patterns in a cell model of renal cell carcinoma lung metastasis. Katarzyna Kaminska, et al. Int J Oncol. 2018 Mar;52(3):768-786. PMC5807041, F11
Pathway figure: Top deregulated networks in NL-20 cells: Hematological system development and function, immunological disease, lymphoid tissue structure and development network induced by Caki-2 cells defined by Ingenuity Pathway Analysis
